Dnase2a (MGI:MGI:1329019)
Organism: Mus musculus
Type: Gene Ontology causal activity model

Annotated activities:
- Dnase2a has deoxyribonuclease II activity [direct assay: PMID 11375492]
- Dnase2a acts causally upstream of or within regulation of immune response [genetic interaction: PMID 26371324]
- Dnase2a acts causally upstream of or within DNA catabolic process [mutant phenotype: PMID 18991290]
- Dnase2a acts causally upstream of or within DNA catabolic process (occurs in liver; occurs in macrophage) [mutant phenotype: PMID 15568025]
- Dnase2a acts causally upstream of or within erythrocyte differentiation (results in acquisition of features of enucleate erythrocyte) [mutant phenotype: PMID 11375492]
Other statements:
- Dnase2a (located in lysosome) [author statement supported by traceable reference: PMID 11375492]